Type: synthetic organic

Targets:
κ receptor [OPRK1] (agonist; pKi 10.4; human; PMID 15713370)
μ receptor [OPRM1] (agonist; pKi 7.3; human; PMID 18487043)

Ligand: ICI-199441